Possible Mus musculus genes, matched automatically to the figure's text: Inha, Wo, Om

Caption: Pictorial representation of key enzymes, transporters and transferases involved in the mycolic acid biosynthetic pathway. β-ketoacyl-ACP synthase A (KasA), β-ketoacyl-ACP synthase B (KasB), β-ketoacyl-ACP reductase (MabA), β-hydroxyacyl-ACP dehydratase (Had), enoyl-ACP reductase (InhA), trehalose monomycolate (TMM).
Paper: New Approaches to Target the Mycolic Acid Biosynthesis Pathway for the Development of Tuberculosis Therapeutics. E. Jeffrey North, et al. Curr Pharm Des. ;20(27):4357-4378. PMC4568743, Figure 2
Pathway figure: Pictorial representation of key enzymes, transporters and transferases involved in the mycolic acid biosynthetic pathway
